Protein lipoylation via endogenous pathway in Pyrobaculum arsenaticum (strain DSM 13514 / JCM 11321 / PZ6)

Class: Protein modification

Sub-pathway: protein N(6)-(lipoyl)lysine from octanoyl-[acyl-carrier-protein]
Step 1 of 2: Probable octanoyltransferase, gene lipB (Pars_1183), UniProt A4WK37, EC 2.3.1.181
  octanoyl-[ACP] + L-lysyl-[protein] = N(6)-octanoyl-L-lysyl-[protein] + holo-[ACP] + H(+) [RHEA:17665]
  Location: Cytoplasm
  Function: Catalyzes the transfer of endogenously produced octanoic acid from octanoyl-acyl-carrier-protein onto the lipoyl domains of lipoate-dependent enzymes. Lipoyl-ACP can also act as a substrate although octanoyl-ACP is likely to be the physiological substrate.
  Evidence for the pathway: by sequence model
Step 2 of 2: Lipoyl synthase, gene lipA (Pars_1184), UniProt A4WK38, EC 2.8.1.8
  [[Fe-S] cluster scaffold protein carrying a second [4Fe-4S](2+) cluster] + N(6)-octanoyl-L-lysyl-[protein] + 2 oxidized [2Fe-2S]-[ferredoxin] + 2 S-adenosyl-L-methionine + 4 H(+) = [[Fe-S] cluster scaffold protein] + N(6)-[(R)-dihydrolipoyl]-L-lysyl-[protein] + 4 Fe(3+) + 2 hydrogen sulfide + 2 5'-deoxyadenosine + 2 L-methionine + 2 reduced [2Fe-2S]-[ferredoxin] [RHEA:16585]
  Cofactors: [4Fe-4S] cluster
  Location: Cytoplasm
  Evidence for the pathway: by sequence model
